RHEA:85815: L-leucyl-(O-isoindolinone)-L-homoserine + H2O = O-isoindolinone-L-homoserine + L-leucine

Left side:
- L-leucyl-(O-isoindolinone)-L-homoserine [L-leucyl-(O-isoindolinone)-L-homoserine zwitterion]: CHEBI:234545; formula C19H27N3O6, charge 0; SMILES CC(C)C[C@H]([NH3+])C(=O)N[C@@H](CCOc1cc(O)cc2c1C(=O)N[C@@H]2C)C(=O)[O-]
- H2O [water]: CHEBI:15377; formula H2O, charge 0; SMILES O
Right side:
- O-isoindolinone-L-homoserine [O-isoindolinone-L-homoserine zwitterion]: CHEBI:234544; formula C13H16N2O5, charge 0; SMILES C[C@H]1NC(=O)c2c(OCC[C@H]([NH3+])C(=O)[O-])cc(O)cc21
- L-leucine [L-leucine zwitterion]: CHEBI:57427; formula C6H13NO2, charge 0; SMILES CC(C)C[C@H]([NH3+])C(=O)[O-]
Reaction SMILES (left to right): CC(C)C[C@H]([NH3+])C(=O)N[C@@H](CCOC1=C2\C(=O)N[C@H](C)\C2=C/C(O)=C\1)C(=O)[O-].[H]O[H]>>C[C@H]1NC(=O)C2=C(OCC[C@H]([NH3+])C(=O)[O-])/C=C(O)\C=C\21.CC(C)C[C@H]([NH3+])C(=O)[O-]
Status: approved, chemically balanced.

Enzymes curated in Swiss-Prot (1 proteins, 1 organisms):
- Uncinocarpus reesii (strain UAMH 1704) (Gymnoascus siglerae): uncH, Peptidase uncH (C4JF79; physiological direction left-to-right; experimental; PMID:40387549)

Literature: PMID:40387549
